imoxin
organism not stated, Comparative Toxicogenomics Database, MeSH C587358

Imoxin results in decreased phosphorylation of protein:
- EIF2AK2, IRS1 (PMID 24150608)

Interactions in context:
- imoxin inhibits the reaction [EIF2AK2 protein results in increased phosphorylation of EIF2S1 protein] (PMID 24150608)
